Automatic matches of the figure's words to Homo sapiens gene names (unchecked): DHFR, TH, PAH

Caption: The metabolic pathway of tetrahydrobiopterin (BH4). AADC, aromatic amino acid decarboxylase; DHFR, dihydrofolate reductase; DHPR, dihydropteridine reductase; GTPCH, GTP cyclohydrolase 1; ne, non-enzymatic; PAH, phenylalanine hydroxylase; PCD, pterin-4a-carbinolamin dehydratase; PTPS, 6-pyruvoyltetrahydropterin synthase; SR, sepiapterin reductase; TH, tyrosine hydroxylase; TPH, tryptophan hydroxylase (adapted from Ref. [3], Figure 1).
Paper: Two Cases of 6-Pyruvoyl Tetrahydropterin Synthase Deficiency: Case Report and Literature Review. Lucia Maria Sur, et al. Children (Basel). 2023 Apr;10(4). PMC10136628, F1
Pathway figure: Metabolic pathway of tetrahydrobiopterin (BH4)
